AWAT1 (Homo sapiens): relations recorded in PathBank
Pathway Commons derived these pairs by rule from the database's reactions. Any PMIDs belong to those reactions, and may not test the pair.

AWAT1 catalyses a step that follows the step catalysed by ACLY; MLYCD.
AWAT1 catalyses a step that precedes the step catalysed by ACLY [PMID 22718913]; ACSL1 [PMID 7061494, 10548543, 15671038, 18024425, 20480548]; ALDH6A1 [PMID 1527093, 10947204]; CPT2 [PMID 1528846]; HIBCH.